# N1a-N1b:*-C1a:C2y-C2y
KEGG reaction class RC03467 (atom-type changes at the reaction centre, the different atoms and the matched atoms)

Substrate-product pairs:
  N-Demethylindolmycin / Indolmycin

Reactions:
  S-Adenosyl-L-methionine + N-Demethylindolmycin <=> S-Adenosyl-L-homocysteine + Indolmycin (R11534)

Orthologs:
  N-demethylindolmycin N-methyltransferase [EC:2.1.1.328] (K21282)
